Organism: Homo sapiens
Source: UniProt tissue, tissue

Members (16):
1. BIN2, CD84, CLEC4A, DUSP2, ETV7, FYB1, GPR84, KIF4A, LEPR, MPZL1, PIM2, SEPTIN1, SIGLEC14, SLAMF9, TSPAN32, ZFPM1

Category: Hematopoietic tissues